One subsystem of sintGEM, a genome-scale metabolic model of Sungouiella intermedia: 26 reactions and 21 genes.

- CMP + H2O => cytidine + phosphate in the cytoplasm. 5'-nucleotidase (CMP) (EC 3.1.3.-), encoded by Seq_1067 or YGL224C or Seq_573. PMID 11934891, 23670538.
- H2O + IMP => inosine + phosphate in the cytoplasm. 5'-nucleotidase (IMP) (EC 3.1.3.99), encoded by YOR155C. PMID 12735798.
- inosine + phosphate <=> alpha-D-ribose 1-phosphate(2-) + hypoxanthine in the cytoplasm. inosine phosphorylase (EC 2.4.2.1), encoded by YLR209C. PMID 23670538.
- guanosine + phosphate <=> alpha-D-ribose 1-phosphate(2-) + guanine in the cytoplasm. guanosine phosphorylase (EC 2.4.2.1), encoded by YLR209C. PMID 23670538.
- H2O + UMP => phosphate + uridine in the cytoplasm. 5'-nucleotidase (UMP) (EC 3.1.3.-), encoded by Seq_1067 or YGL224C or Seq_573. PMID 11934891, 23670538.
- H2O + uridine => D-ribose + uracil in the cytoplasm. uridine hydrolase (EC 3.2.2.3), encoded by YDR400W. PMID 23670538.
- H2O + NAD => AMP + 2 H+ + NMN in the peroxisome. NAD diphosphatase (EC 3.6.1.22), encoded by YGL067W.
- ATP + NAD => ADP + H+ + NADP(+) in the cytoplasm. NAD kinase (EC 2.7.1.23, 2.7.1.86), encoded by YJR049C. PMID 15978040.
- H2O + NADP(+) + succinic semialdehyde => 2 H+ + NADPH + succinate in the cytoplasm. succinate-semialdehyde dehydrogenase (NADP) (EC 1.2.1.16), encoded by YBR006W or YBR006W. PMID 11031268.
- ATP + NAD => ADP + H+ + NADP(+) in the mitochondrion. NAD kinase (EC 2.7.1.23, 2.7.1.86), encoded by YJR049C or YPL188W. PMID 15978040.
- H2O + NAD => ADP-ribose + H+ + nicotinamide in the nucleus. NAD nucleosidase nuclear (EC 3.5.1.-), encoded by YDL042C or YOR025W or YPL015C. PMID 17482543.
- ATP + deamido-NAD(+) + H2O + L-glutamine <=> AMP + diphosphate + H+ + L-glutamate + NAD in the nucleus. NAD synthase (EC 6.3.5.1), encoded by YHR074W. PMID 12771147.
- ATP + NADH => ADP + H+ + NADPH in the cytoplasm. NADH kinase (EC 2.7.1.23, 2.7.1.86), encoded by YJR049C. PMID 15978040.
- ATP + NADH => ADP + H+ + NADPH in the mitochondrion. NADH kinase mitochondrial (EC 2.7.1.23, 2.7.1.86), encoded by YJR049C or YPL188W. PMID 15978040.
- H+ + nicotinate + PRPP => diphosphate + nicotinic acid D-ribonucleotide in the mitochondrion. NAPRtase (EC 6.3.4.21), encoded by YOR209C.
- ATP + H+ + NMN => diphosphate + NAD in the nucleus. nicotinamide-nucleotide adenylyltransferase (EC 2.7.7.1, 2.7.7.18), encoded by YLR328W. PMID 15078171.
- 2 H+ + PRPP + quinolinate => CO2 + diphosphate + nicotinic acid D-ribonucleotide in the cytoplasm. nicotinate-nucleotide diphosphorylase (carboxylating) (EC 2.4.2.19), encoded by YFR047C.
- ATP + H+ + nicotinic acid D-ribonucleotide => deamido-NAD(+) + diphosphate in the cytoplasm. nicotinate-nucleotide adenylyltransferase (EC 2.7.7.1, 2.7.7.18), encoded by YLR328W. PMID 15078171.
- ATP + deamido-NAD(+) + H2O + L-glutamine => AMP + diphosphate + H+ + L-glutamate + NAD in the cytoplasm. NAD synthase (EC 6.3.5.1), encoded by YHR074W. PMID 12771147.
- 2 H+ + PRPP + quinolinate => CO2 + diphosphate + nicotinic acid D-ribonucleotide in the mitochondrion. nicotinate-nucleotide diphosphorylase (carboxylating) (EC 2.4.2.19), encoded by YFR047C.
- nicotinamide ribose + phosphate => alpha-D-ribose 1-phosphate(2-) + H+ + nicotinamide in the cytoplasm. purine-nucleoside phosphorylase (EC 2.4.2.1, 2.4.2.28, 3.2.2.3), encoded by YDR400W and YLR017W and YLR209C. PMID 17482543.
- H2O + nicotinamide => ammonium + nicotinate in the cytoplasm. nicotinamidase (EC 3.5.1.19), encoded by YGL037C.
- H+ + nicotinate + PRPP => diphosphate + nicotinic acid D-ribonucleotide in the cytoplasm. NAPRtase (EC 6.3.4.21), encoded by YOR209C.
- guanosine + phosphate <=> alpha-D-ribose 1-phosphate(2-) + guanine in the mitochondrion. guanosine phosphorylase (EC 2.4.2.1), encoded by YLR209C. PMID 23670538.
- ATP + nicotinamide ribose => ADP + H+ + NMN in the cytoplasm. ribosylnicotinamide kinase (EC 2.7.1.173, 2.7.1.22), encoded by YNL129W. PMID 15137942.
- ATP + H+ + NMN => diphosphate + NAD in the cytoplasm. nicotinamide-nucleotide adenylyltransferase (EC 2.7.7.1, 2.7.7.18), encoded by YCL047C or YLR328W. PMID 15078171.

Genes: Seq_1067, YGL224C, Seq_573, YOR155C, YGL067W, YJR049C, YPL188W, YDL042C, YOR025W, YPL015C, YHR074W, YOR209C, YGL037C, YCL047C, YLR328W, YFR047C, YDR400W, YLR017W, YLR209C, YNL129W, YBR006W

Subsystem: Nicotinate and nicotinamide metabolism